Flurbiprofen
Mus musculus, Comparative Toxicogenomics Database, MeSH D005480

Flurbiprofen results in increased expression of mRNA:
- Anp32a, Anxa1, Anxa3, Apod, Apof, Birc5, Bnip3, Ceacam1, Cited2, Cmas, Cmpk2, Cyp2f2, Egf, Gsto1, Hells, Hsd11b2, Ifit2, Lgals3, Lmo7, Msmb, Nfkbiz, Papss2, Pdzk1, Pik3c3, Psca, Rhog, Rhou, Sox2, SPRR2A, Sva, Tgoln2, Tyms, Xlr3c (PMID 16949054)

Flurbiprofen results in decreased expression of mRNA:
- Acta1, Akr1b7, Aldh7a1, Arg1, CES3, Crisp1, Cyp24a1, Defb1, Eln, Enpp2, Folr1, Gpx3, Kcnn4, Lgals9, LTO1, Pcp4, Penk, Ptgs2, Saa3, Smoc2, Twist1 (PMID 16949054)

Flurbiprofen affects the cleavage of protein:
- App (PMID 14690522)

Flurbiprofen results in decreased degradation of protein:
- Ptgs2 (PMID 19758985)

Flurbiprofen results in decreased degradation of protein mutant form:
- Ptgs2 (PMID 19758985)

Interactions in context:
- AKT1 protein affects the reaction [Flurbiprofen results in increased expression of PSCA mRNA] (PMID 16949054)
- Akt-I-1,2 compound inhibits the reaction [Flurbiprofen results in increased phosphorylation of and results in increased activity of AKT1 protein] (PMID 16949054)
- Flurbiprofen results in increased phosphorylation of and results in increased activity of AKT1 protein (PMID 16949054)
- [Flurbiprofen results in increased phosphorylation of and results in increased activity of PSCA protein] which results in increased expression of AKT1 protein (PMID 16949054)
- Flurbiprofen inhibits the reaction [Misonidazole results in increased activity of GUSB protein] (PMID 6696821)
- HRAS protein affects the reaction [Flurbiprofen results in increased expression of PSCA mRNA] (PMID 16949054)
- Flurbiprofen analog inhibits the reaction [Lipopolysaccharides results in increased secretion of IL10 protein] (PMID 10903797)
- Flurbiprofen inhibits the reaction [IL11 protein results in increased abundance of Calcium] (PMID 12110441)
- Flurbiprofen inhibits the reaction [IL11 protein results in increased abundance of Dinoprostone] (PMID 12110441)
- Flurbiprofen analog inhibits the reaction [Lipopolysaccharides results in increased secretion of IL6 protein] (PMID 10903797)
- Flurbiprofen inhibits the reaction [Lipopolysaccharides results in increased activity of [NFKB1 protein binds to RELA protein]] (PMID 11099482)
- Flurbiprofen inhibits the reaction [Lipopolysaccharides results in increased expression of NOS2 mRNA] (PMID 11405284)
- Flurbiprofen inhibits the reaction [[Lipopolysaccharides results in increased expression of NOS2 mRNA] which results in increased chemical synthesis of Nitrites] (PMID 11405284)
- Akt-I-1,2 compound inhibits the reaction [Flurbiprofen results in increased expression of PSCA protein] (PMID 16949054)
- Flurbiprofen inhibits the reaction [[Lipopolysaccharides results in increased expression of PTGS2 mRNA] which results in increased chemical synthesis of Dinoprostone] (PMID 11405284)
- Flurbiprofen inhibits the reaction [Lipopolysaccharides affects the localization of RELA protein] (PMID 11099482)
- Flurbiprofen inhibits the reaction [Arachidonic Acid results in decreased expression of THRSP mRNA] (PMID 10357836)
- Flurbiprofen analog promotes the reaction [Lipopolysaccharides results in increased secretion of TNF protein] (PMID 10903797)
